Curated chemical-gene interactions, Comparative Toxicogenomics Database
Organism: organism not stated

The compound results in decreased activity of protein:
- OGA (PMID 23029544)

Compound: N-acetylglucosaminono-1,5-lactone O-(phenylcarbamoyl)oxime (MeSH C068836)
